SynGO synapse annotation of Arl6ip5
GO-CAM causal activity model. Organism: Mus musculus.
Rationale: Punctate staining and partial colocalisation of ARL6IP5 with synaptophysin and lack of colocalisation with PSD95 suggests that a small fraction of ARL6IP5 is present at the presynapse. 28/01/2021 Dnyanada: Western Blot from mouse brain lysates shows a ~23kD band representative of addicsin's predicted molecular weight. This band disappears when pre-absorbed with antigenic peptide. However, information on this "antigenic peptide" is missing.. Experimental description: In the adult mouse brain, coronal microtome sections 25 um thick were stained by using a VECTASTAINTM Elite ABC kit (Vector, Burlingame, CA), as described previously.

Annotated activities:
1. activity of Arl6ip5 [cell-based assay, confocal microscopy, immunodetection assay: PMID 17897781]
   occurs in: presynaptic cytosol (part of hippocampal formation) [PMID 17897781]

Gene products: Arl6ip5